Cell adhesion (cell adhesion)
Signalling relations curated in SPIKE. Organism: Homo sapiens.
Adhesion to extracellular matrix

Upstream: VCL activates (+) Cell adhesion [Shen 2011, PMID 22052910]
Upstream: CDH1 activates (+) Cell adhesion [Kovacs 2002, PMID 11882288] [Tikhmyanova 2011, PMID 21765937] [Helwani 2004, PMID 15024035]
Upstream: Integrin, alpha/beta1 activates (+) Cell adhesion by indirect. promotes adherence by binding extracellular matrix proteins (e.g. fibronecton, laminin) through its extracellular domain, and connecting to actin cytoskeleton through its intracellular domain. [Takada 2007, PMID 17543136]
Upstream: ECM activates (+) Cell adhesion by indirect [Lukashev 1998, PMID 9854310]
Downstream: Cell adhesion inhibits (-) Cell motility. A pre-requisite for tumour cells to become invasive is loss of cellcell adhesion to allow them to become more motile. [Foo 2006, PMID 16413489] [Al Saleh 2011, PMID 21713035] [Xia 2008, PMID 18180334]
Downstream: Cell adhesion inhibits (-) Anoikis by indirect [Frisch 1997, PMID 9330874]